Reaction: CO2 (MNXM13) + (E)-8-(methylsulfanyl)octanal oxime (MNXM3521) + H2O (WATER) = H(+) (MNXM1) + N,N-dihydroxy-L-pentahomomethionine (MNXM736680)
Mass and charge balanced.

The same reaction in each source database:
- MetaCyc: N,N-dihydroxypentahomomethionine + H+ = (E)-8-(methylsulfanyl)octanal oxime + CO2 + H2O
- Rhea: N,N-dihydroxy-L-pentahomomethionine + H(+) = (E)-8-(methylsulfanyl)octanal oxime + CO2 + H2O
- ModelSEED: H+ + N,N-dihydroxypentahomomethionine = H2O + CO2 + 8-Methylthiooctanaldoxime

Names: RXN-13005.c
EC numbers: 1.14.13.-
Source identifiers: MetaCyc RXN-13005, Rhea 25743, ModelSEED rxn23307
MetaNetX MNXR117850
